Reaction: L-Tryptophan + O2 + 6,7-Dimethyl tetrahydropterin <-> Unknown + H2O + 5-Hydroxytryptophan (SABIO-RK)

Homo sapiens: tryptophan 5-monooxygenase (EC 1.14.16.4), TPH1 (P17752). Source: Properties of tryptophan hydroxylase from human carcinoid tumor (PMID 16654).
  - L-Tryptophan + 6,7-Dimethyl tetrahydropterin + O2 => H2O + Unknown + 5-Hydroxytryptophan; tissue liver cancer cell; rate law Michaelis-Menten; pH 7.6, 37 °C; concentration(L-Tryptophan) 0.0002 M, Km(6,7-Dimethyl tetrahydropterin) 0.000105 M, concentration(unknown compound) 0.7 to 0.8 mg/ml
  - O2 + L-Tryptophan + 6,7-Dimethyl tetrahydropterin => 5-Hydroxytryptophan + Unknown + H2O; tissue liver cancer cell; rate law Michaelis-Menten; pH 7.6, 37 °C; concentration(O2) 0.001 to 0.1, Km(O2) 0.071, concentration(unknown compound) 0.7 to 0.8 mg/ml, concentration(6,7-Dimethyl tetrahydropterin) 0.0004 M, concentration(L-Tryptophan) 0.0002 M